CellML model, repository ModelEngineering/ExplorerSB: A pharmacokinetic model to predict the PK interaction of L-dopa and benserazide in rats

Publication: PMID 11587490

This CellML model runs in PCenv, COR and OpenCell to recreate the published results (Figures 5 and 7). This model describes the metabolism of both L-dopa and benserazide. This model was created using the paper equations supplemented by suggestions made by Dr. Holford, as the original code was not available.
PURPOSE: To study the PK interaction of L-dopa/benserazide in rats. METHODS: Male rats received a single oral dose of 80 mg/kg L-dopa or 20 mg/kg benserazide or 80/20 mg/kg L-dopa/benserazide. Based on plasma concentrations the kinetics of L-dopa, 3-O-methyldopa (3-OMD), benserazide, and its metabolite Ro 04-5127 were characterized by noncompartmental analysis and a compartmental model where total L-dopa clearance was the sum of the clearances mediated by amino-acid-decarboxylase (AADC), catechol-O-methyltransferase and other enzymes. In the model Ro 04-5127 inhibited competitively the L-dopa clearance by AADC. RESULTS: The coadministration of L-dopa/benserazide resulted in a major increase in systemic exposure to L-dopa and 3-OMD and a decrease in L-dopa clearance. The compartmental model allowed an adequate description of the observed L-dopa and 3-OMD concentrations in the absence and presence of benserazide. It had an advantage over noncompartmental analysis because it could describe the temporal change of inhibition and recovery of AADC. CONCLUSIONS: Our study is the first investigation where the kinetics of benserazide and Ro 04-5127 have been described by a compartmental model. The L-dopa/benserazide model allowed a mechanism-based view of the L-dopa/benserazide interaction and supports the hypothesis that Ro 04-5127 is the primary active metabolite of benserazide.
The original paper reference is cited below:
A pharmacokinetic model to predict the PK interaction of L-dopa and benserazide in rats, Susan Grange, Nicholas H. G. Holford, Theodor W. Guentert, 2001, Pharm Res., volume 18, 1174-1184. PubMed ID: 11587490

Component gastrointestinal_compartment_L_dopa
  values: A_dopa_c = 101 umole, ka_c_dopa = 1.29 per hour, Q = 0.828 liter per hour, f_H = 0.13
  F_H = 1 - CL_H / Q
  F_G = 1
  CL_H = f_H * CL_dopa_0
  F_c_dopa = F_H * F_G
  d(A_dopa_c)/dtime = (-ka_c_dopa) * A_dopa_c
Component body_compartment_L_dopa
  values: C_dopa_c = 0 uM, V_dopa = 0.496 liter
  d(C_dopa_c)/dtime = 1 / V_dopa * (ka_c_dopa * A_dopa_c * F_c_dopa - CL_dopa * C_dopa_c)
Component body_compartment_3_OMD
  values: C_OMD_c = 0 uM, CL_OMD_c = 0.00895 liter per hour, V_OMD_c = 0.128 liter
  d(C_OMD_c)/dtime = 1 / V_OMD_c * (CL_COMT * C_dopa_c - CL_OMD_c * C_OMD_c)
Component L_dopa_clearance
  values: CL_dopa_0 = 0.823 liter per hour, ki = 0.00246 uM
  CL_dopa = CL_AADC + CL_COMT + CL_REST
  CL_AADC = CL_AADC0 / (1 + C1_M / ki)
  CL_AADC0 = CL_dopa_0 * 0.69
  CL_COMT = CL_dopa_0 * 0.1
  CL_REST = CL_dopa_0 * 0.21
Component gastrointestinal_compartment_benserazide
  values: A_bens = 19.51 umole, ka_B = 0.94 per hour, F_B = 0.022
  d(A_bens)/dtime = (-ka_B) * A_bens
Component central_compartment_benserazide
  values: C_bens_central = 0 uM, V1_B = 0.202 liter, CLd_B = 0.072 liter per hour
  d(C_bens_central)/dtime = 1 / V1_B * (ka_B * A_bens * F_B - CL_bens_total * C_bens_central + CLd_B * (C_bens_peripheral - C_bens_central))
Component peripheral_compartment_benserazide
  values: C_bens_peripheral = 0 uM, V2_B = 0.127 liter
  d(C_bens_peripheral)/dtime = 1 / V2_B * CLd_B * (C_bens_central - C_bens_peripheral)
Component benserazide_clearance
  values: CL_B = 1.67 liter per hour, fm = 0.15
  CL_bens_total = CL_B / (1 - fm)
  CL_Ro = CL_bens_total * fm
Component gastrointestinal_compartment_Ro
  values: A_Ro = 1.3658 umole, ka_M = 2.47 per hour, F_Ro = 1
  d(A_Ro)/dtime = (-ka_M) * A_Ro
Component central_compartment_Ro
  values: C_Ro_central = 0 uM, V1_M = 0.0691 liter, CLd_M = 1.06 liter per hour, CL_M = 4.29 liter per hour
  d(C_Ro_central)/dtime = 1 / V1_M * (ka_M * A_Ro * F_Ro - CL_M * C_Ro_central + CL_Ro * C_bens_central + CLd_M * (C_Ro_peripheral - C_Ro_central))
Component peripheral_compartment_Ro
  values: C_Ro_peripheral = 0 uM, V2_M = 3.2 liter
  d(C_Ro_peripheral)/dtime = 1 / V2_M * CLd_M * (C_Ro_central - C_Ro_peripheral)